Left side:
- 3,4-dimethoxy-L-phenylalanine [3,4-dimethoxy-L-phenylalanine zwitterion]: CHEBI:229727; formula C11H15NO4, charge 0; SMILES COc1ccc(C[C@H]([NH3+])C(=O)[O-])cc1OC
Right side:
- 3,4-dimethoxy-(E)-cinnamate: CHEBI:229728; formula C11H11O4, charge -1; SMILES COc1ccc(/C=C/C(=O)[O-])cc1OC
- NH4(+) [ammonium]: CHEBI:28938; formula H4N, charge 1; SMILES [NH4+]
Reaction SMILES (left to right): COC1=CC=C(C[C@H]([NH3+])C(=O)[O-])C=C1OC>>COC1=CC=C(/C=C/C(=O)[O-])C=C1OC.[H][N+]([H])([H])[H]
Status: approved, chemically balanced.

Enzymes curated in Swiss-Prot (1 proteins, 1 organisms):
- Loktanella atrilutea: pal, Aromatic ammonia-lyase (A0A1M4XLJ3; experimental; PMID:36662259, PMID:38415939)

Literature: PMID:38415939

These participants make up RHEA:79235: 3,4-dimethoxy-L-phenylalanine = 3,4-dimethoxy-(E)-cinnamate + NH4(+)
